A KEGG ortholog group

Pathways:
- Sphingolipid metabolism (map00600)
- Lysosome (map04142)

Diseases:
- GM2 gangliosidoses (H00124)
- Gangliosidosis (H00426)

Functional classification:
- KEGG Orthology (KO) > Brite Hierarchies > Protein families: signaling and cellular processes > Exosome
- Exosome > Exosomal proteins > Exosomal proteins of other body fluids (saliva and urine)

Name of this ortholog: ganglioside GM2 activator
KEGG ortholog K12383
Symbol: GM2A

Genes in model organisms:
- Homo sapiens (human): GM2A
- Mus musculus (house mouse): Gm2a
- Rattus norvegicus (rat): Gm2a
- Danio rerio (zebrafish): 137487590, gm2a

References:
- Wright CS et al. Crystal structure analysis of phosphatidylcholine-GM2-activator product complexes: evidence for hydrolase activity. Biochemistry 44:13510-21 (2005) PMID:16216074
